Pathway figure: A diacylglycerol-dependent signaling pathway contributes to regulation of anti-bacterial autophagy
Paper: A diacylglycerol-dependent signaling pathway contributes to regulation of anti-bacterial autophagy. Shahab Shahnazari, et al. Cell Host Microbe. ;8(2):137-146. PMC3668700, F7

Caption: Model depicting the dual pathways by which S. Typhimurium is targeted by autophagy in mammals and the conserved role for PKC in the regulation of this process in both mammals and yeast. Data is consistent with two independent pathways for induction of antibacterial autophagy in mammalian cells (DAG and ubiquitin pathways). Dashed line and question mark between pathways represents the possibility that the two pathways may interact with each other.
